SEC16B (Homo sapiens): relations recorded in Comparative Toxicogenomics Database
This database curates links between chemicals and genes. Its gene-to-gene pairs are inferred by rule, often only because both genes are linked to the same chemical, so the cited papers may not show a direct effect.

SEC16B has its expression controlled by INS [PMID 28628672]; NOG [PMID 27188386]; PPARA [PMID 19710929].
SEC16B is affected by 17beta-estradiol [PMID 31614463]; 2-palmitoylglycerol [PMID 37199045]; 3-isobutyl-1-methyl-7H-xanthine [PMID 28628672]; CGP 52608 [PMID 28238834]; GW 7647 [PMID 31628012]; N(alpha)-methyl-L-tryptophan [PMID 31054353]; Resveratrol [PMID 23557933]; benzo[a]pyrene [PMID 20106945, 27901495, 32234424]; bis(2-ethylhexyl) phthalate [PMID 31163220]; bisphenol A [PMID 28628672, 31601247]; bisphenol F [PMID 28628672]; caffeine [PMID 35688186]; cisplatin [PMID 27392435]; copper(II) sulfate [PMID 19549813]; cyclosporin A [PMID 19770486, 20106945]; dexamethasone [PMID 28628672]; dorsomorphin [PMID 27188386]; indometacin [PMID 28628672]; iron dichloride [PMID 35984750]; methylarsonous acid [PMID 24625837]; methylmercury chloride [PMID 28001369]; nickel atom [PMID 24768652, 25583101]; paracetamol [PMID 21420995, 29067470, 33387578]; pirinixic acid [PMID 19710929]; silicon dioxide [PMID 25895662].
SEC16B is affected by trichostatin A [PMID 24935251]; triclosan [PMID 29596926, 30510588]; urethane [PMID 28818685]; valproic acid [PMID 29154799]; vorinostat [PMID 27188386].
SEC16B is in a complex with RORA.